Pathway: pentose and glucuronate interconversion
Organism: Thermotoga neapolitana (strain ATCC 49049 / DSM 4359 / NBRC 107923 / NS-E)

Class: Carbohydrate metabolism

Member: Uronate isomerase, gene uxaC (CTN_0630), UniProt B9K773, EC 5.3.1.12
  D-glucuronate = D-fructuronate [RHEA:13049]
  aldehydo-D-galacturonate = keto-D-tagaturonate [RHEA:27702]
  Evidence for the pathway: by sequence model
Member: Mannonate dehydratase, gene uxuA (CTN_0624), UniProt B9K767, EC 4.2.1.8
  D-mannonate = 2-dehydro-3-deoxy-D-gluconate + H2O [RHEA:20097]
  Cofactors: Fe(2+), Mn(2+)
  Evidence for the pathway: by sequence model
